Organism: Homo sapiens

Regulation collected from pathway and interaction resources:
- FOXP3 (Forkhead box protein P3) regulates transcription of [this gene product] [HTRIdb; PMID 20554955]

Intercellular roles and location: intracellular, transmembrane

Target: ZDHHC19
Identifier: Q8WVZ1
Protein name: Palmitoyltransferase ZDHHC19